RHEA:38495: a triacylglycerol + H2O = a 1,3-diacylglycerol + a fatty acid + H(+)

Left side:
- a triacylglycerol [triglyceride]: CHEBI:17855; formula C6H5O6R3, charge 0; SMILES [1*]C(=O)OCC(COC([3*])=O)OC([2*])=O
- H2O [water]: CHEBI:15377; formula H2O, charge 0; SMILES O
Right side:
- a 1,3-diacylglycerol [1,3-diglyceride]: CHEBI:47777; formula C5H6O5R2, charge 0; SMILES [1*]C(=O)OCC(O)COC([2*])=O
- a fatty acid [fatty acid anion]: CHEBI:28868; formula CO2R, charge -1; SMILES *C(=O)[O-]
- H(+) [hydron]: CHEBI:15378; formula H, charge 1; SMILES [H+]
Reaction SMILES (left to right): [1*]C(=O)OCC(COC([3*])=O)OC([2*])=O.[H]O[H]>>[1*]C(=O)OCC(O)COC([2*])=O.*C(=O)[O-].[H+]
Status: approved, chemically balanced.
Gene Ontology function: GO:0004806 triacylglycerol lipase activity
Specific form of: a triacylglycerol + H2O = a diacylglycerol + a fatty acid + H(+) (RHEA:12044)
General form of 6 reaction(s):
- 1,2,3-tri-(9Z-octadecenoyl)-glycerol + H2O = 1,3-di-(9Z-octadecenoyl)-glycerol + (9Z)-octadecenoate + H(+) (RHEA:38387)
- 1,2,3-tri-(9Z)-hexadecenoylglycerol + H2O = 1,3-di-(9Z)-hexadecenoylglycerol + (9Z)-hexadecenoate + H(+) (RHEA:38395)
- 1,2,3-tri-(9Z,12Z)-octadecadienoylglycerol + H2O = 1,3-di-(9Z,12Z)-octadecadienoylglycerol + (9Z,12Z)-octadecadienoate + H(+) (RHEA:38403)
- 1,2,3-tri-(9Z,12Z,15Z)-octadecatrienoylglycerol + H2O = 1,3-di-(9Z,12Z,15Z)-octadecatrienoylglycerol + (9Z,12Z,15Z)-octadecatrienoate + H(+) (RHEA:38411)
- 1,3-di-(9Z)-octadecenoyl-2-hexadecanoylglycerol + H2O = 1,3-di-(9Z-octadecenoyl)-glycerol + hexadecanoate + H(+) (RHEA:38419)
- a triacyl-sn-glycerol + H2O = a 1,3-diacyl-sn-glycerol + a fatty acid + H(+) (RHEA:43732)

Enzymes curated in Swiss-Prot (5 proteins, 4 organisms):
- Homo sapiens (Human): PNPLA4, Patatin-like phospholipase domain-containing protein 4 (P41247; physiological direction left-to-right; experimental; PMID:15955102, PMID:17603008); PNPLA2, Patatin-like phospholipase domain-containing protein 2 (Q96AD5; physiological direction left-to-right; experimental; PMID:17603008, PMID:15550674)
- Mus musculus (Mouse): Pnpla2, Patatin-like phospholipase domain-containing protein 2 (Q8BJ56; physiological direction left-to-right; experimental; PMID:23066022)
- Bos taurus (Bovine): PNPLA2, Patatin-like phospholipase domain-containing protein 2 (Q2KI18; physiological direction left-to-right; by similarity)
- Rattus norvegicus (Rat): Pnpla2, Patatin-like phospholipase domain-containing protein 2 (P0C548; physiological direction left-to-right; by similarity)

Literature: PMID:23066022
